(Gal)1 (GlcNAc)5 (LFuc)1 (Man)3 (Asn)1
KEGG glycan G10778

Properties:
- Mass: 1810.7 (Asn)
- Composition: (Gal)1 (GlcNAc)5 (LFuc)1 (Man)3 (Asn)1

Cross-references:
- CCSD
- GlyTouCan: G71013KY
- JCGGDB: JCGG-STR020896
